Colonic epithelium
Organism: Homo sapiens
Source: UniProt tissue, tissue

Members (3):
- LGALS3, PUF60, TMIGD2